Pathway figure: Temporal restriction of the Cdk1/Cdc5/Mus81 pathway outside S phase is important for genome integrity
Paper: Premature Cdk1/Cdc5/Mus81 pathway activation induces aberrant replication and deleterious crossover. Barnabas Szakal, et al. EMBO J. 2013 Apr 17;32(8):1155-1167. PMC3630363, F8
Possible Homo sapiens genes, matched automatically to the figure's text: RAD18, MUS81, CDK1

Caption: Temporal restriction of the Cdk1/Cdc5/Mus81 pathway outside S phase is important for genome integrity. Following genotoxic stress, SUMO- and ubiquitin-modification drive error-free DNA damage tolerance by potentiating the formation and resolution of damage-bypass sister chromatid junctions in the proximity of replication forks. In checkpoint-deficient cells, premature activation of the Cdk1/Cdc5/Mus81 pathway induces precocious processing of damage-bypass SCJs, thereby increasing the chances both for faulty template switching and for resolution with crossover outcome. While in physiological conditions the Cdk1/Cdc5/Mus81 pathway acts in G2/M on junctions that primarily involved the sister chromatid and whose processing with or without crossover is genetically silent, the premature activation of this pathway by oncogene activation or DDR/DDT mutations contributes to the crossover-associated genome rearrangements characteristic of cancer cells.
